Curated chemical-gene interactions, Comparative Toxicogenomics Database
Organism: Canis lupus familiaris

The compound results in decreased expression of mRNA:
- IL1B (PMID 19638440)
- PTGS2 (PMID 15198222)

Compound: nimesulide (MeSH C012655)
